Cationic antimicrobial peptide (CAMP) resistance
KEGG reference pathway map01503
Class: Human Diseases > Drug resistance: antimicrobial

Cationic antimicrobial peptides (CAMPs) play an important role in host defense against microbial infection and are key components of the innate immune response. These are found among all classes of life ranging from prokaryotes to humans. In addition to the natural peptides, thousands of synthetic variants have been produced. CAMPs weaken the integrity of the bacterial inner and outer membranes and subsequently kill bacterial cells. On the other hand, bacteria have developed a number of mechanisms against CAMPs. These resistance mechanisms include decreased affinity to CAMPs by substitution of anionic cell surface constituents with cationic molecules; biosynthesis and crosslinking of cell envelope components; external trapping mechanisms that bind or neutralize the CAMPs by direct secretion of proteins, or the release of CAMPs binding molecules from the host cell surface; membrane efflux pumps; and production of peptidases.

[Interactions and regulation]
- C18G peptide activates phoQ.
- phoQ activates phoP.
- phoP activates mgrR.
- phoP induces expression of pagP, arnB, arnC, arnA, arnD, arnT, arnE, arnF and pmrD.
- mgrR represses expression of eptB.
- pmrD activates basR.
- basR induces expression of arnB, arnC, arnA, arnD, arnT, arnE, arnF and eptA.
- Polymyxin B (INN)/Colistin (INN) activates parS.
- parS activates parR.
- parR induces expression of arnB, arnC, arnA, arnD, arnT, arnE and arnF.
- lasB inhibits LL-37.
- Lipopolysaccharide inhibits C18G peptide/Colistin (INN)/LL-37.
- Lipopolysaccharide inhibits C18G peptide/Polymyxin B (INN).
- 4-Amino-4-deoxy-L-arabinose binds KDO2-lipid A.
- prtC inhibits LL-37.
- basS activates basR.
- C18G peptide inhibits pgtE.
- Lipopolysaccharide inhibits LL-37/Polymyxin B (INN).
- Ethanolamine phosphate binds KDO2-lipid A.
- sapA binds sapB.
- sapZ binds the complex of sapB + sapC.
- sapD binds sapB.
- sapF binds sapC.
- Lipooligosaccharide inhibits LL-37.
- cutF activates cpxA.
- cpxA activates cpxR.
- cpxR induces expression of amiABC, ldtA_B_C_E, degP, dsbA, PPIA and marA.
- marA induces expression of acrA, acrB and tolC.
- acrA binds acrB.
- The complex of acrA + acrB binds tolC.
- lpxA activates KDO2-lipid A.
- sak inhibits Defensin alpha-1.
- sic inhibits LL-37.
- Polymyxin B (INN) activates graS.
- graS activates graR.
- graR induces expression of dltA, dltB, dltC, dltD, mprF, vraF and vraG.
- D-Alanine inhibits Colistin (INN)/Indolicidin/Magainin 2.
- dltD binds dltB.
- speB inhibits LL-37.
- aur inhibits LL-37.
- vraG binds vraF.
- dltC binds D-Alanine.

[Orthologs on the map]
- UDP-N-acetylglucosamine acyltransferase (lpxA, K00677) [EC 2.3.1.129]
- streptopain (speB, K01364) [EC 3.4.22.10]
- pseudolysin (lasB, K01399) [EC 3.4.24.26]
- aureolysin (aur, K01401) [EC 3.4.24.29]
- serralysin (prtC, K01406) [EC 3.4.24.40]
- N-acetylmuramoyl-L-alanine amidase (amiABC, K01448) [EC 3.5.1.28]
- D-alanine--poly(phosphoribitol) ligase subunit 1 (dltA, K03367) [EC 6.1.1.13]
- membrane fusion protein, multidrug efflux system (acrA, mexA, K03585)
- protein dithiol oxidoreductase (disulfide-forming) (dsbA, K03673) [EC 1.8.4.15]
- membrane protein involved in D-alanine export (dltB, K03739)
- D-alanine transfer protein (dltD, K03740)
- lipid A ethanolaminephosphotransferase (eptA, pmrC, K03760) [EC 2.7.8.43]
- peptidyl-prolyl cis-trans isomerase A (cyclophilin A) (PPIA, K03767) [EC 5.2.1.8]
- serine protease Do (degP, htrA, K04771) [EC 3.4.21.107]
- copper homeostasis protein (lipoprotein) (cutF, nlpE, K06079)
- 4-amino-4-deoxy-L-arabinose transferase (arnT, pmrK, K07264) [EC 2.4.2.43]
- two-component system, OmpR family, sensor histidine kinase PhoQ (phoQ, K07637) [EC 2.7.13.3]
- two-component system, OmpR family, sensor histidine kinase CpxA (cpxA, K07640) [EC 2.7.13.3]
- two-component system, OmpR family, sensor histidine kinase BasS (basS, K07643) [EC 2.7.13.3]
- two-component system, OmpR family, response regulator PhoP (phoP, K07660)
- two-component system, OmpR family, response regulator CpxR (cpxR, K07662)
- two-component system, OmpR family, response regulator BasR (basR, K07771)
- UDP-4-amino-4-deoxy-L-arabinose-oxoglutarate aminotransferase (arnB, pmrH, K07806) [EC 2.6.1.87]
- outer membrane protease E (pgtE, K08477) [EC 3.4.21.-]
- gingipain R (rgpA_B, K08589) [EC 3.4.22.37]
- UDP-4-amino-4-deoxy-L-arabinose formyltransferase / UDP-glucuronic acid dehydrogenase (UDP-4-keto-hexauronic acid decarboxylating) (arnA, pmrI, K10011) [EC 2.1.2.13, 1.1.1.305]
- undecaprenyl-phosphate 4-deoxy-4-formamido-L-arabinose transferase (arnC, pmrF, K10012) [EC 2.4.2.53]
- outer membrane protein (tolC, bepC, K12340)
- undecaprenyl phosphate-alpha-L-ara4N flippase subunit ArnE (arnE, K12962)
- undecaprenyl phosphate-alpha-L-ara4N flippase subunit ArnF (arnF, K12963)
- lipid IVA palmitoyltransferase (pagP, crcA, K12973) [EC 2.3.1.251]
- KDO II ethanolaminephosphotransferase (eptB, K12975) [EC 2.7.8.42]
- undecaprenyl phosphate-alpha-L-ara4FN deformylase (arnD, K13014) [EC 3.5.1.-]
- AraC family transcriptional regulator, mar-sox-rob regulon activator (marA, K13632)
- D-alanine--poly(phosphoribitol) ligase subunit 2 (dltC, K14188) [EC 6.1.1.13]
- staphylokinase (sak, K14198)
- phosphatidylglycerol lysyltransferase (mprF, fmtC, K14205) [EC 2.3.2.3]
- two-component system, OmpR family, sensor kinase ParS (parS, K18072) [EC 2.7.13.3]
- two-component system, OmpR family, response regulator ParR (parR, K18073)
- multidrug efflux pump (acrB, mexB, K18138)
- small regulatory RNA MgrR (mgrR, K18514)
- two-component system, OmpR family, sensor histidine kinase GraS (graS, K19077) [EC 2.7.13.3]
- two-component system, OmpR family, response regulator protein GraR (graR, K19078)
- cationic antimicrobial peptide transport system ATP-binding protein (vraF, K19079)
- cationic antimicrobial peptide transport system permease protein (vraG, K19080)
- cationic peptide transport system substrate-binding protein (sapA, K19226)
- cationic peptide transport system permease protein (sapB, K19227)
- cationic peptide transport system permease protein (sapC, K19228)
- cationic peptide transport system ATP-binding protein (sapD, K19229)
- cationic peptide transport system ATP-binding protein (sapF, K19230)
- L,D-transpeptidase (ldtA_B_C_E, erfK, K19236)
- signal transduction protein PmrD (pmrD, K19238)
- predicted membrane protein (sapZ, K19239)
- inhibitor of complement-mediated lysis (sic, K19240)

[Compounds]
- D-Alanine (C00133)
- Lipopolysaccharide (C00338)
- Ethanolamine phosphate (C00346)
- KDO2-lipid A (C06026)
- Melitten (C11198)
- Indolicidin (C15922)
- Magainin 2 (C15936)
- Defensin alpha-1 (C16054)
- Defensin beta-1 (C16059)
- LL-37 (C18313)
- Lipooligosaccharide (C19596)
- C18G peptide (C20930)
- 4-Amino-4-deoxy-L-arabinose (C20931)

[Modules]
- Cationic antimicrobial peptide (CAMP) resistance, dltABCD operon (M00725)
- Cationic antimicrobial peptide (CAMP) resistance, lysyl-phosphatidylglycerol (L-PG) synthase MprF (M00726)
- Cationic antimicrobial peptide (CAMP) resistance, VraFG transporter (M00730)

[Related pathways]
- Amino sugar and nucleotide sugar metabolism (map00520)
- Lipopolysaccharide biosynthesis (map00540)
- Two-component system (map02020)
- Staphylococcus aureus infection (map05150)

[References]
- Nizet V. Antimicrobial peptide resistance mechanisms of human bacterial pathogens. Curr Issues Mol Biol 8:11-26 (2006)
- Gruenheid S and Le Moual H. Resistance to antimicrobial peptides in Gram-negative bacteria. FEMS Microbiol Lett 330:81-9 (2012) doi:10.1111/j.1574-6968.2012.02528.x
- Nawrocki KL et al. Antimicrobial Peptide Resistance Mechanisms of Gram-Positive Bacteria. Antibiotics (Basel) 3:461-492 (2014) doi:10.3390/antibiotics3040461
- Anaya-Lopez JL et al. Bacterial resistance to cationic antimicrobial peptides. Crit Rev Microbiol 39:180-95 (2013) doi:10.3109/1040841X.2012.699025
- Needham BD and Trent MS. Fortifying the barrier: the impact of lipid A remodelling on bacterial pathogenesis. Nat Rev Microbiol 11:467-81 (2013) doi:10.1038/nrmicro3047
- Yan A et al. An undecaprenyl phosphate-aminoarabinose flippase required for polymyxin resistance in Escherichia coli. J Biol Chem 282:36077-89 (2007) doi:10.1074/jbc.M706172200
- Breazeale SD et al. A formyltransferase required for polymyxin resistance in Escherichia coli and the modification of lipid A with 4-Amino-4-deoxy-L-arabinose. Identification and function oF UDP-4-deoxy-4-formamido-L-arabinose. J Biol Chem 280:14154-67 (2005) doi:10.1074/jbc.M414265200
- Olaitan AO et al. Mechanisms of polymyxin resistance: acquired and intrinsic resistance in bacteria. Front Microbiol 5:643 (2014) doi:10.3389/fmicb.2014.00643
- Martinez JL and Rojo F. Metabolic regulation of antibiotic resistance. FEMS Microbiol Rev 35:768-89 (2011) doi:10.1111/j.1574-6976.2011.00282.x
- Falagas ME et al. Resistance to polymyxins: Mechanisms, frequency and treatment options. Drug Resist Updat 13:132-8 (2010) doi:10.1016/j.drup.2010.05.002
- Gooderham WJ and Hancock RE. Regulation of virulence and antibiotic resistance by two-component regulatory systems in Pseudomonas aeruginosa. FEMS Microbiol Rev 33:279-94 (2009) doi:10.1111/j.1574-6976.2008.00135.x
- Lee H et al. The PmrA-regulated pmrC gene mediates phosphoethanolamine modification of lipid A and polymyxin resistance in Salmonella enterica. J Bacteriol 186:4124-33 (2004) doi:10.1128/JB.186.13.4124-4133.2004
- Wang D et al. Transcriptome profiling reveals links between ParS/ParR, MexEF-OprN, and quorum sensing in the regulation of adaptation and virulence in Pseudomonas aeruginosa. BMC Genomics 14:618 (2013) doi:10.1186/1471-2164-14-618
- Falord M et al. GraXSR proteins interact with the VraFG ABC transporter to form a five-component system required for cationic antimicrobial peptide sensing and resistance in Staphylococcus aureus. Antimicrob Agents Chemother 56:1047-58 (2012) doi:10.1128/AAC.05054-11
- Rowley G et al. Pushing the envelope: extracytoplasmic stress responses in bacterial pathogens. Nat Rev Microbiol 4:383-94 (2006) doi:10.1038/nrmicro1394
- Piek S and Kahler CM. A comparison of the endotoxin biosynthesis and protein oxidation pathways in the biogenesis of the outer membrane of Escherichia coli and Neisseria meningitidis. Front Cell Infect Microbiol 2:162 (2012) doi:10.3389/fcimb.2012.00162
- Weatherspoon-Griffin N et al. The CpxR/CpxA two-component regulatory system up-regulates the multidrug resistance cascade to facilitate Escherichia coli resistance to a model antimicrobial peptide. J Biol Chem 289:32571-82 (2014) doi:10.1074/jbc.M114.565762
- Vogt SL and Raivio TL. Just scratching the surface: an expanding view of the Cpx envelope stress response. FEMS Microbiol Lett 326:2-11 (2012) doi:10.1111/j.1574-6968.2011.02406.x
- Shelton CL et al. Sap transporter mediated import and subsequent degradation of antimicrobial peptides in Haemophilus. PLoS Pathog 7:e1002360 (2011) doi:10.1371/journal.ppat.1002360
- Otto M. Staphylococcus epidermidis--the 'accidental' pathogen. Nat Rev Microbiol 7:555-67 (2009) doi:10.1038/nrmicro2182
- Yang SJ et al. The Staphylococcus aureus two-component regulatory system, GraRS, senses and confers resistance to selected cationic antimicrobial peptides. Infect Immun 80:74-81 (2012) doi:10.1128/IAI.05669-11
- Schmidtchen A et al. Proteinases of common pathogenic bacteria degrade and inactivate the antibacterial peptide LL-37. Mol Microbiol 46:157-68 (2002) doi:10.1046/j.1365-2958.2002.03146.x
- Beceiro A et al. Antimicrobial resistance and virulence: a successful or deleterious association in the bacterial world? Clin Microbiol Rev 26:185-230 (2013) doi:10.1128/CMR.00059-12
- PubMed ids linked to this entry: 12366839, 15205413, 15695810, 16450883, 16715050, 17928292, 19243444, 19609257, 20843473, 21645016, 21986630, 22072973, 22092948, 22123691, 22339775, 22799636, 23267440, 23554414, 23748343, 24034668, 25294881, 25419466, 25505462
